Interaction mechanisms between FD and intestinal microecology
Dietary microbes and functional dyspepsia: modulating the gut microecology for therapeutic benefit. Qi Huang, et al. Front Nutr. 2025;12(NA). PMC12402699, F1

Interaction mechanisms between FD and intestinal microecology. Changes in the dietary structure of FD patients lead to a decrease in beneficial intestinal bacteria and an increase in pro-inflammatory bacteria, causing changes in SCFAs and other metabolites of the intestinal flora. On the one hand, these changes will affect the levels of various intestinal bioactive factors, resulting in impaired intestinal barrier function and increased permeability, which in turn activate the local inflammatory signaling pathway in the intestinal tract, allowing inflammatory factors and bacterial products to enter the blood circulation, and ultimately triggering systemic immune-inflammatory response and metabolic abnormalities, leading to abdominal pain, early satiety and other core symptoms of FD. On the other hand, an imbalanced intestinal microecology will interfere with neurotransmitter release, affecting the HPA axis function by stimulating the vagus nerve and enteric nervous system, leading to abnormal signaling interactions between the gut and the brain, which not only amplifies pain perception, but also disrupts gastrointestinal dynamics regulation (24). In addition, somatization symptoms such as anxiety and depression accompanying FD patients will also activate the HPA axis, further exacerbating intestinal flora dysbiosis and destroying the intestinal barrier, thus forming a vicious circle of mutual causation (19). Dietary microorganisms maintain intestinal homeostasis by regulating the balance of intestinal microecology and the production of SCFAs, repairing the intestinal barrier function, and regulating the immune response and metabolic status of the host (64, 70). FD, Functional dyspepsia; SCFAs, Short-chain fatty acids; EC, Enteroendocrine cells; HPA axis, Hypothalamic–Pituitary–Adrenal axis
